# PAR-3-aPKC-Tiam2 complex

Organism: Rattus norvegicus
Source: CORUM
Cell line: brain
Purification: coimmunoprecipitation
Reference: PMID 15723051

Subunits (3):
- Pard3 (par-3 family cell polarity regulator): Partitioning defective 3 homolog
- Prkci (protein kinase C, iota): Protein kinase C iota type
- Tiam2 (TIAM Rac1 associated GEF 2): T-cell lymphoma invasion and metastasis 2

Functions: anisotropic cell growth; neurogenesis; generation of neurons; axis specification; neuron differentiation
